Caption: Proposed biosynthetic pathway of aculealide (3) represents a new assembly line of fungal sqTPKEs, with the l-Leu metabolism-initiated hrPKS pathway and the dual functions of Lpg6 in the CoA derivatization of branched-chain keto acids. As shown in the box: the conversion from 4 to 9 can also be catalyzed by the coenzyme A ligase XP_05049138.1 from A. nidulans
Paper: Discovery and Biosynthesis
of Sesquiterpene Polyketide
Ester from an Atypical Terpene and Highly Reducing Polyketide Pathway. Jia-Li Chen, et al. JACS Au. 2026 Apr 30;6(5). PMC13213483, F4
Pathway figure: Proposed biosynthetic pathway of aculealide (3) represents a new assembly line of fungal sqTPKEs, with the l-Leu metabolism-initiated hrPKS pathway and the dual functions of Lpg6 in the CoA derivatization of branched-chain keto acids
